7-Cyano-7-deazainosine-5'-monophosphate + GTP + L-Aspartate <=> N6-(1,2-Dicarboxyethyl)-7-cyano-7-deazaadenosine-5'-monophosphate + GDP + Orthophosphate
KEGG reaction R13811

Equation:
7-Cyano-7-deazainosine-5'-monophosphate + GTP + L-Aspartate <=> N6-(1,2-Dicarboxyethyl)-7-cyano-7-deazaadenosine-5'-monophosphate + GDP + Orthophosphate

Substrate-product pairs:
* 7-Cyano-7-deazainosine-5'-monophosphate / N6-(1,2-Dicarboxyethyl)-7-cyano-7-deazaadenosine-5'-monophosphate (RC00459)

Pathways:
* Biosynthesis of various antibiotics (map00998)

Enzymes:
* (EC 6.3.4.-)

Orthologs:
* K29336 (K29336)

Comment:
* adenylosuccinate synthetase

References:
* McCarty RM and Bandarian V. Deciphering deazapurine biosynthesis: pathway for pyrrolopyrimidine nucleosides toyocamycin and sangivamycin. Chem Biol 15:790-8 (2008) PMID:18721750
